Caption: Catalytic cycle of bovine heart CcO and X-ray structure of the active sites. A, schematic representation of the catalytic cycle of CcO; Fea3 and CuB are the iron and copper ions in the O2-reduction site; Tyr–OH and Tyr–O• denote Tyr244 located in the O2-reduction site in its protonated and neutral radical states, respectively; the A-, P-, F-, O-, E- and R-forms are the six intermediate species in the catalytic cycle, and the oxidation and ligand-binding state are described in parentheses. The reaction steps coupled with proton pumping are indicated by straight arrows marked with H+. B, X-ray structure of the active sites. The large brown spheres are iron ions; the violet spheres are copper ions; the beige sphere is magnesium ions. The magenta stick models represent porphyrins of heme a and heme a3 as labeled. Within the stick models of the amino acid residues, dark blue portions are nitrogen; red portions are oxygen; and yellow portions are carbon. The proposed pathway for passage of electrons is indicated by a beige arrow, and those for protons producing water molecules are indicated by two black arrows. The hydrogen-bond network and the water channel of the H-pathway are indicated by the red and blue portions of the leftmost curved arrow, respectively. The hydrogen-bond network is connected with the Mg/H2O cluster (blue area) via a short hydrogen-bond network (gray area). The positions of water molecules in the Mg/H2O cluster are indicated by small blue spheres, and the other water molecule positions are indicated by small beige spheres. The formyl group and one of the propionate groups of heme a are hydrogen-bonded with Arg38 and a fixed water molecule in the hydrogen-bond network of the H-pathway. The locations of the redox-active metal sites and pathways for transportation of electrons and protons within the overall CcO structure, indicated by Cα-backbone traces, are shown in the inset. This figure was prepared from the X-ray diffraction data of PDB code 5B1A.
Paper: X-ray structures of catalytic intermediates of cytochrome c oxidase provide insights into its O2 activation and unidirectional proton-pump mechanisms. Atsuhiro Shimada, et al. J Biol Chem. 2020 Apr 24;295(17):5818-5833. PMC7186171, F1
Pathway figure: Catalytic cycle of bovine heart CcO and X-ray structure of the active sites
